Reaction: R group 5 Coenzyme A (MNXM162709) = Rtotalcoa c (MNXM4801)
Not balanced or not checked.
Compounds:
- R group 5 Coenzyme A (MNXM162709; biggM:R5coa_cho)
- Rtotalcoa c (MNXM4801; biggM:Rtotalcoa), C22H31N7O17P3S*, charge -4, SMILES [*]C(=O)SCCNC(=O)CCNC(=O)[C@H](O)C(C)(C)COP(=O)([O-])OP(=O)([O-])OC[C@H]1O[C@@H](N2C=NC3=C2N=CN=C3N)[C@H](O)[C@@H]1OP(=O)([O-])[O-]

The same reaction in each source database:
- BiGG: Rtotalcoa c = R group 5 Coenzyme A

Names: R total flux

Source identifiers: BiGG RTOT5_cho
MetaNetX MNXR138809
